SHH (sonic hedgehog)
Signalling relations curated in SPIKE. Organism: Homo sapiens.

- Downstream: SHH inhibits (-) PTCH1 by physical interaction [Stecca 2010, PMID 20083481]
- Interacts with: PTCH2 [PMID 9811851]; PTCH1 [PMID 9811851, 20083481]; GAS1 [PMID 11572986]; NR2F2 [PMID 15829524, 18250317]